Recent advances in understanding colitis-associated tumorigenesis
Recent advances in understanding colitis-associated tumorigenesis. Daren Low, et al. Inflamm Bowel Dis. ;20(11):2115-2123. PMC4206829, F4

Signaling molecules, including cytokines and pattern recognition molecules, are important for intestinal epithelial cells (IECs) responses during inflammation. At regulated state, these signals allows IECs to activate innate immunity and produce pro-inflammatory cytokines to ward off the invading pathogen, activate pro-survival genes to survive the harsh inflammatory environment, remodel the epithelium for regeneration and to initiate cell proliferation for restitution. In a dysregulated state, these signals may allow survival and proliferation of dysplastic cells and allow epithelium remodeling for further tumor growth.

Automatic matches of the figure's words to Homo sapiens gene names (unchecked): TLR4, STAT3, CTNNB1
Automatic matches of the figure's words to Mus musculus gene names (unchecked): Tlr4, Stat3, Ctnnb1
